Text mining of the figure suggests these Homo sapiens genes: IRF6, SPP1, NLRP3, PRKAA1, PRKAA2, PRKAB1, PRKAB2, PRKAG1, PRKAG2, PRKAG3, PPARGC1A

Caption: Schematic diagram showing diet-induced mitochondrial dysfunction in obesity-related inflammation and insulin resistance. High-fat diet (HFD) could induce mitochondrial dysfunction via diet-derived lipopolysaccharides (LPS) and palmitic acid (PA). Subsequently, released mtDNA in the cytosol activates the cyclic GMP-AMP synthase (cGAS)-STING pathway and NLRP3 inflammasome, then triggering inflammatory response. In addition, downregulated electron transport chain (ETC) component and the altered ratio of glycolysis to oxidative phosphorylation (OXPHOS) cause M1 polarization, then produce nitric oxide (NO) to prevent mitochondrial biogenesis by diminishing proliferator-activated receptor γ coactivator 1α (PGC-1α). Mitophagy is activated in obese individual. Of note, mitochondrial dysfunction inhibits adiponectin production, resulting in reduced AMP-activated protein kinase (AMPK) activation and consequently attenuated mitophagy and increased M1 polarization. HFD-induced fission enhances reactive oxygen species (ROS) level. All these mitochondrial dysfunctions contribute to obesity-related inflammation and insulin resistance.
Paper: Macrophage and Adipocyte Mitochondrial Dysfunction in Obesity-Induced Metabolic Diseases. Liwen Wang, et al. World J Mens Health. 2021 Oct;39(4):606-614. PMC8443980, F2
Pathway figure: Macrophage and Adipocyte Mitochondrial Dysfunction in Obesity-Induced Metabolic Diseases
